TPSB2
Organism: Homo sapiens

Complexes listed under this subunit:
1. Tryptase beta-2 complex: TPSB2 x4 [ComplexPortal, PDB, hu.MAP2; PMID 16414069, 18854315, 12162961, 15567416, 10500112, 14755292, 19748655, 18039527; PDB:2fpz, PDB:2za5, PDB:4a6l, PDB:3v7t, PDB:2fww, PDB:2bm2, PDB:2fs8, PDB:2fxr]